Coenzyme A biosynthesis in Dictyoglomus turgidum (strain DSM 6724 / Z-1310)

Class: Cofactor biosynthesis

Sub-pathway: CoA from (R)-pantothenate
Step 1 of 5: Type III pantothenate kinase, gene coaX (Dtur_1220), UniProt B8E2Z9, EC 2.7.1.33
  (R)-pantothenate + ATP = (R)-4'-phosphopantothenate + ADP + H(+) [RHEA:16373]
  Cofactors: NH4(+), K(+)
  Location: Cytoplasm
  Function: Catalyzes the phosphorylation of pantothenate (Pan), the first step in CoA biosynthesis.
  Evidence for the pathway: by sequence model
Step 4 of 5: Phosphopantetheine adenylyltransferase, gene coaD (Dtur_1142), UniProt B8E2S1, EC 2.7.7.3
  (R)-4'-phosphopantetheine + ATP + H(+) = 3'-dephospho-CoA + diphosphate [RHEA:19801]
  Cofactors: Mg(2+)
  Location: Cytoplasm
  Evidence for the pathway: by sequence model
